Data on one enzyme class from the literature (BRENDA) (part 1 of 15)
Reaction: beta-D-glucopyranosyl-(1-3)-beta-D-glucopyranosyl-(1-3)-beta-D-glucopyranosyl-(1-4)-beta-D-glucopyranosyl-(1-3)-beta-D-glucopyranose + 4 H2O = 5 beta-D-glucopyranose

Enzyme: EC 3.2.1.73: licheninase.
Class: Hydrolases > Glycosylases > Glycosidases, i.e. enzymes that hydrolyse O- and S-glycosyl compounds
Synonyms: More, laminarinase, beta-glucanase, 1,3-1,4-beta-D-glucan 4-glucanohydrolase, beta-(1--> 3), (1--> 4)-D-glucan 4-glucanohydrolase, 1,3;1,4-beta-glucan endohydrolase, 1,3;1,4-beta-glucan 4-glucanohydrolase, EII, Bgl, BglA, EG1, endoglucanase, (1->3,1->4)-beta-glucanase isoenzyme EII, endo-beta-1,3-1,4 glucanase, Lichenase, Mixed linkage beta-glucanase, 1,3-1,4-beta-D-glucan glucanohydrolase, Lic16A, beta-1,3-1,4-glucanase, XynIII, GyrA, H(A16-M), Fsbeta-glucanase, bglBC1, BglT, TC2, TC5, CtLic26A, XynZ, 1,3-1,4-beta-glucanase, GLU-1, GLU-3, LicKM, beta-(1,3-1,4)-glucanase, GluIII, beta-1-3, 1-4 glucan 4-glucanohydrolase, 1,3-1,4-beta-D-glucanase, mHG, (1,3)(1,4)-beta-D-glucan-4-glucanohydrolase, LamA, 1,3-1,4-beta-D-glucan-4-glucano hydrolase, endo-beta-1,3-1,4-glucanase, GHF17 barley 1,3-1,4-beta-D-glucanase, GHF16 TFsbeta-glucanase, LicMB, endo-(1,3;1,4)-beta-glucanase, LicB, TF-glucanase, RuCelA, bifunctional xylanase/endoglucanase, EGL, beta-1,3-1,4 glucanase, Lic8H, PlicA, beta-1,3;1,4-glucanase, endo-beta-1,3;1,4-glucan-D-glycosyl hydrolase, beta-1,3-1,4-D-glucanase, BglA13, BglA16, BglA51, CtGlu16A, BglM2, PtLic16A, McLic1, BglS, ZgLamA, endo-(1,3)(1,4)-beta-glucanase, LicA, BG1, Gluc5_26A, Cel5F, Blc8H, Bg1314, lichenase-2, BglTO, Bglu16A, BGlc8H, Gcs2, BLB369, Glc16A, TM1752, endo-beta-glucanase, theme C glycoside hydrolase family 9 endo-beta-glucanase, BP_Cel9A, glycoside hydrolase family 9 endoglucanase, glu369, BLB369 endo-beta-1,3-1,4-glucanase, Ra0505, US8_01508, BglBB, bgc, bgi, Bga1, TaGlu34, GluUS570, Beg1, E-LICHN, LicS, bgl5-1, lam1, Fisuc_2961, FSU_0226, TF-glu, PbBglu16A, NFEg16A, endotype beta-1,3-1,4-glucanase, licM, CP7 beta-1,3-1,4-glucanase, CtLic16A, Cthe_0211, GH7 endo-1,4-beta-glucanase, Afu6g01800, Af-EGL7
BRENDA pathways: cellulose degradation
KEGG pathways: Starch and sucrose metabolism
Protein:
- Bacillus subtilis, Fibrobacter succinogenes, Hordeum vulgare, Bacillus amyloliquefaciens, Bacillus pumilus, Brevibacillus laterosporus, Niallia circulans, Paenibacillus polymyxa, Paenibacillus macerans, Orpinomyces sp., Triticum aestivum, Brevibacillus brevis, Acetivibrio thermocellus, Bacillus sp. (in: Bacteria), Bacillus licheniformis, Orpinomyces joyonii, Rhodothermus marinus, Rasamsonia emersonii, Bacillus licheniformis EGW039 / CGMCC 0635, Paenibacillus polymyxa GS01, Thermomonospora sp., Bacillus subtilis A3, Thermotoga maritima, Thermotoga maritima MSB8 / DSM 3109 / ATCC 43589, Bacteroides ovatus, Bacteroides uniformis, Clostridium perfringens, Enterococcus faecium, Streptococcus equinus, Trichoderma koningii, Trichoderma koningii ZJU-T, Aspergillus niger, Aspergillus niger A-25, Bacillus subtilis GN156, Synechocystis sp. PCC 6803, Paecilomyces sp. (in: Eurotiomycetes), Paecilomyces sp. (in: Eurotiomycetes) J18, Bacillus subtilis A8-8, Acetivibrio thermocellus DSM 1237, Paecilomyces sp. 'thermophila', Aspergillus niger US368, Bacillus sp. (in: Bacteria) KCCM 90078, Bacillus licheniformis GZ-2, Paenibacillus barengoltzii, Paenibacillus barengoltzii CAU904, Bacillus tequilensis, Bacillus tequilensis CGX 5-1, Bacillus altitudinis, Bacillus altitudinis YC-9, Bacillus amyloliquefaciens ATCC 23350, Thermoascus aurantiacus, Thermoascus aurantiacus CAU830, Aspergillus terreus, Aspergillus terreus ASKU 10, Laetiporus sulphureus var. miniatus, Malbranchea cinnamomea, Orpinomyces sp. PC-2, Penicillium sp. 'occitanis', Penicillium sp. 'occitanis' Pol6, Rasamsonia emersonii CBS 841.70, Rhizomucor miehei CAU432, Rhizopus microsporus var. microsporus, Trichoderma reesei, Trichoderma reesei GXC [Hoj 1989, Irvin 1988, Erfle 1988, McCleary 1988, Yamashita 1985, Woodward 1982, Borriss 1980, Borriss 1981b, Suzuki 1976, Chen 1997, Jensen 1996, Lai 1993, Louw 1993, Olsen 1991, Hoj 1991, Hoj 1992, Litts 1990, Schimming 1991, Hahn 1995c, Planas 2003, Abel 2001, Abel 2003, Cheng 2002, Faijes 2003, Kim 2002]
- further papers [Borriss 2003, Fairweather 2002, Chen 2001, Roulin 2001, Tsai 2003, Walti 2002, Roulin 2002, Stewart 2001, Wen 2005, Taylor 2005, McCarthy 2005, Teng 2006, Cho 2006, Teng 2007, Anish 2007, Fu 2008, Abdul Sattar Khan 2007, Yoo 2007, Gianinetti 2007, Beckmann 2006, Wang 2007, Chen 2006, Chichester 2007, Apiraksakorn 2008, Fukamizo 2008]
- further papers [Yang 2008, Tsai 2008b, Abdeev 2009, Jung 2010, van Lieshout 2012, Luo 2014, Cheng 2014a, Tyurin 2015, Kiemle 2014, Niu 2014, Elgharbi 2013, Jia 2012, Liu 2012, Mangan 2016, Lee 2017a, Fernandes 2016, Gao 2016, Zhang 2017, Niu 2016b, Goldenkova-Pavlova 2018, Yan 2018, Chaari 2019]
- IMET B 376; Bacillus sp. (in: Bacteria) [Borriss 1981a]
- L. cv. Kirara 397; Oryza sativa [Akiyama 1998]
- a hypercellulolytic mutant strain; Penicillium sp. 'occitanis', Penicillium sp. 'occitanis' Pol6 [Chaari 2014]
- gene LicB; Acetivibrio thermocellus, Acetivibrio thermocellus ZJL4 [Niu 2010]
- hybrid from B. macerans and B. amyloliquefaciens; Bacillus sp. (in: Bacteria) [Gaiser 2006, Biarnes 2006]
- isoenzyme I and II; Hordeum vulgare [Stuart 1986]
- isolated from soil metagenome, gene mt-lic; uncultured microorganism [Kim 2014]
- isozymes EG1 and EG2; Bacillus licheniformis, Bacillus licheniformis UEB CF [Chaari 2012]
- parental enzymes and hybrid enzymes containing 16, 36, 78, or 152 amino acid N-terminal sequence derived from Bacillus amyloliquefaciens 1,3-1,4-beta-D-glucan glucanohydrolase followed by a C-terminal segment derived from Bacillus macerans 1,3-1,4-beta-D-glucan glucanohydrolase; Bacillus amyloliquefaciens, Paenibacillus macerans [Olsen 1991]
- parental enzymes, hybrid beta-glucanase enzyme H1 which contains the 107 amino-terminal residues of mature Bacillus amyloliquefaciens beta-glucanase and the 107 carboxyl-terminal amino acid residues of Bacillus beta-glucanase and hybrid enzyme H2 which consists of the 105 amino-terminal residues from the Bacillus macerans enzyme and the carboxyl-terminal 107 amino acids from Bacillus amyloliquefaciens; Bacillus amyloliquefaciens, Paenibacillus macerans [Borriss 1989]
- var. miniatus; Laetiporus sulphureus [Hong 2009]
- variant microsporus; Rhizopus microsporus [Celestino 2006]
- wild-type and mutant enzymes W101F, W101Y, E103D, E103Q, D105N, D105K, E107D, E107Q, and E107H; Paenibacillus macerans [Hahn 1995a]
- A0A088BCU2; Paenibacillus sp., Paenibacillus sp. X4 [Na 2015, Kim 2015, Baek 2017]
- A0A097QQT4; Paenibacillus barcinonensis, Paenibacillus barcinonensis BP-23 [Goldenkova-Pavlova 2018]
- A0A0F6QU36; Bacillus pumilus, Bacillus pumilus US570 [Elgharbi 2017, Goldenkova-Pavlova 2018]
- A0A0F7H1P7; Paenibacillus polymyxa, Paenibacillus polymyxa A21 [Li 2015]
- A0A0K1P4J7; Paenibacillus barengoltzii [Goldenkova-Pavlova 2018]
- A0A0M4NIK2; Bacillus velezensis [Niu 2016a]
- A0A0M4NIK2 (i.e. Bacillus amyloliquefaciens subsp. plantarum or Bacillus velezensis); Bacillus velezensis, Bacillus velezensis S2 [Goldenkova-Pavlova 2018]
- A0A1W6AKT2 (sequence of mutant K20S/N31C/S40E/S43E/E46P/P102C/K117S/N125C/K165S/T187C/H205P); Bacillus tequilensis [Niu 2017, Niu 2018]
- A0A346PYQ5; uncultured bacterium [Schroeder 2018]
- A0A386YJ14 (uncultured bacterium from Chinese Nong-flavor daqu); uncultured Paecilomyces [Ali 2019]
- A0A4D6C7V4 (cf. EC 3.2.1.4); Paenibacillus polymyxa, Paenibacillus polymyxa KF-1 [Yuan 2020]
- A8CGP1; Bacillus subtilis, Bacillus subtilis MA139 [Pei 2015, Goldenkova-Pavlova 2018]
- A8CGP1, G0YW23, bglS (P04957), beg1 (Q45691); Bacillus subtilis [Goldenkova-Pavlova 2018]
- A9Z0X6; Paenibacillus polymyxa, Paenibacillus polymyxa CP7 [Goldenkova-Pavlova 2018]
- AFUA_6G01800 (Q4WCM9) (i.e. Aspergillus fumigatus); Aspergillus fumigatus, Aspergillus fumigatus Af293, Aspergillus fumigatus ATCC MYA-4609, Aspergillus fumigatus CBS 101355, Aspergillus fumigatus FGSC A1100 [Bernardi 2018]
- beg1 (Q45691); Bacillus subtilis NCIB 8565 [Goldenkova-Pavlova 2018]
- bg1 (P27051); Bacillus licheniformis [Hahn 1995b, Gargallo 2006, Goldenkova-Pavlova 2018]
- bgc (P19254); Niallia circulans, Niallia circulans ATCC 21367 [Goldenkova-Pavlova 2018]
- bgl5-1 (K0A689); Bacillus tequilensis, Bacillus tequilensis CGX5-1 [Goldenkova-Pavlova 2018]
- bgl5-1 (K0A689) (isolated from Asian giant hornet, Vespa mandarinia, nest, gene bgl5-1); Bacillus tequilensis, Bacillus tequilensis CGX5-1 [Wang 2014]
- bgl7A (D2DRB6); Bispora sp. [Luo 2010]
- bglA (P07980) (bglA (P07980): i.e. Bacillus velezensis); Bacillus amyloliquefaciens [Goldenkova-Pavlova 2018]
- bglA (P07980) (i.e. Bacillus velezensis); Bacillus amyloliquefaciens ATCC 15841 [Goldenkova-Pavlova 2018]
- bglA (P45798) (i.e. Rhodothermus obamensis); Rhodothermus marinus, Rhodothermus marinus ITI378 [Goldenkova-Pavlova 2018]
- bglBB (P37073); Brevibacillus brevis, Brevibacillus brevis ALK36 [Goldenkova-Pavlova 2018]
- bglS (E9SCT3); Ruminococcus albus, Ruminococcus albus 8 [Goldenkova-Pavlova 2018]
- bglS (P04957); Bacillus subtilis 168 [Goldenkova-Pavlova 2018]
- bglS (P04957) (gene bglS); Bacillus subtilis, Bacillus subtilis 168 [Furtado 2013]
- bglS (Q846Q0); Paenibacillus macerans [Goldenkova-Pavlova 2018]
- cel5F (Q21KE5); Saccharophagus degradans, Saccharophagus degradans DSM 17024 [Lafond 2016]
- E0XN39; Paecilomyces sp. 'thermophila', Paecilomyces sp. (in: Eurotiomycetes), Paecilomyces sp. (in: Eurotiomycetes) J18 [Hua 2010, Cheng 2014a, Chaari 2019]
- E2DQY5 (RuCelA, a bifunctional xylanase/endoglucanase, EC 3.2.1.8 and EC 3.2.1.73; isolated from rumen from a yak rumen metagenomic library, chinese yak, Bos grunniens); uncultured microorganism [Chang 2011]

References:
[Hoj 1989] Hoj, P.B.; Rodriguez, E.B.; Stick, R.V.; Stone, B.A. Differences in active site structure in a family of beta-glucan endohydrolases deduced from the kinetics of inactivation by epoxyalkyl beta-oligoglucosides (1989), J. Biol. Chem., 264, 4939-4947.
[Irvin 1988] Irvin, J.E.; Teather, R.M. Cloning and expression of a Bacteroides succinogenes mixed-linkage beta-glucanase (1,3-1,4-beta-D-glucan 4-glucanohydrolase) gene in Escherichia coli (1988), Appl. Environ. Microbiol., 54, 2672-2676.
[Erfle 1988] Erfle, J.D.; Teather, R.M.; Wood, P.J.; Irvin, J.E. Purification and properties of a 1,3-1,4-beta-D-glucanase (lichenase, 1,3-1,4-beta-D-glucan 4-glucanohydrolase, EC 3.2.1.73) from Bacteroides succinogenes cloned in Escherichia coli (1988), Biochem. J., 255, 833-841.
[McCleary 1988] McCleary, B.V. Lichenase from Bacillus subtilis (1988), Methods Enzymol., 160, 572-575.
[Stuart 1986] Stuart, I.M.; Loi, L.; Fincher, G.B. Development of (1->3,1->4)-beta-D-glucan endohydrolase isoenzymes in isolated scutella and aleurone layers of barley (Hordeum vulgare) (1986), Plant Physiol., 80, 310-314.
[Yamashita 1985] Yamashita, H.; Hayase, F.; Kato, H. beta-Glucanases in malt that form insoluble material (1985), Agric. Biol. Chem., 49, 1313-1320.
[Woodward 1982] Woodward, J.R.; Fincher, G.B. Purification and chemical properties of two 1,3;1,4-beta-glucan endohydrolases from germinating barley (1982), Eur. J. Biochem., 121, 663-669.
[Borriss 1981a] Borriss, R. Purification and characterization of an extracellular beta-glucanase from Bacillus IMET B 376 (1981), Z. Allg. Mikrobiol., 21, 7-17.
[Borriss 1980] Borriss, R.; Zemek, J. beta-1,3-1,4-Glucanase in sporenbildenden Mikroorganismen. III. Substratspezifität und Wirkungsweise einiger Bacillus-beta-Glucan Hydrolasen (1980), Zentralbl. Bakteriol. Parasitenkd. Infektionskr. Hyg. , Abt. II, 135, 696-703.
[Borriss 1981b] Borriss, R.; Zemek, J. beta-1,3-1,4-Glucanase in sporenbildenden Mikroorganismen. IV. Eigenschaften einiger Bacillus-beta-Glucan-Hydrolasen (1981), Zentralbl. Bakteriol. Parasitenkd. Infektionskr. Hyg. , Abt. II, 136, 63-69.
[Suzuki 1976] Suzuki, H.; Kaneko, T. Degradation of barley glucan and lichenan by a Bacillus pumilus enzyme (1976), Agric. Biol. Chem., 40, 577-586.
[Borriss 1989] Borriss, R.; Olsen, O.; Thomsen, K.K.; von Wettstein, D. Hybrid Bacillus endo-(1-3,1-4)-beta-glucanases: construction of recombinant genes and molecular properties of the gene products (1989), Carlsberg Res. Commun., 54, 41-54.
[Chen 1997] Chen, H.; Li, X.L.; Ljungdahl, L.G. Sequencing of a 1,3-1,4-beta-D-glucanase (lichenase) from the anaerobic fungus Orpinomyces strain PC-2: properties of the enzyme expressed in Escherichia coli and evidence that the gene has a bacterial origin (1997), J. Bacteriol., 179, 6028-6034.
[Akiyama 1998] Akiyama, T.; Kaku, H.; Shibuya, N. Purification, characterization and NH2-terminal sequencing of an endo-(1->3,1->4)-beta-glucanase from rice (Oryza sativa L.) bran (1998), Plant Sci., 134, 3-10.
[Hahn 1995a] Hahn, M.; Olsen, O.; Politz, O.; Borriss, R.; Heinemann, U. Crystal structure and site-directed mutagenesis of Bacillus macerans endo-1,3-1,4-beta-glucanase (1995), J. Biol. Chem., 270, 3081-3088.
[Jensen 1996] Jensen, L.G.; Olsen, O.; Kops, O.; Wolf, N.; Thomsen, K.K.; von Wettstein, D. Transgenic barley expressing a protein-engineered, thermostable (1,3-1,4)-beta-glucanase during germination (1996), Proc. Natl. Acad. Sci. USA, 93, 3487-3491.
[Lai 1993] Lai, D.M.L.; Hoj, P.B.; Fincher, G.B. Purification and characterization of (1->3,1->4)-beta-glucan endohydrolases from germinated wheat (Triticum aestivum) (1993), Plant Mol. Biol., 22, 847-859.
[Louw 1993] Louw, M.E.; Reid, S.J. Characterization, cloning and sequencing of a thermostable endo-(1,3-1,4)beta-glucanase-encoding gene from an alkalophilic Bacillus brevis (1993), Appl. Microbiol. Biotechnol., 38, 507-513.
[Olsen 1991] Olsen, O.; Borrisss, R.; Simon, O.; Thomsen, K.K. Hybrid Bacillus (1-3,1-4)-beta-glucanases: engineering thermostable enzymes by construction of hybrid genes (1991), Mol. Gen. Genet., 225, 177-185.
[Hoj 1991] Hoj, P.B.; Rodriguez, E.B.; Iser, J.R.; Stick, R.V.; Stone, B.A. Active site-directed inhibition by optically pure epoxyalkyl cellobiosides reveals differences in active site geometry of two 1,3-1,4-beta-D-glucan 4-glucanohydrolase (1991), J. Biol. Chem., 266, 11628-11631.
[Hoj 1992] Hoj, P.B.; Condron, R.; Traeger, J.C.; McAuliffe, J.C.; Stone, B.A. Identification of glutamic acid 105 at the active site of Bacillus amyloliquefaciens 1,3-1,4-beta-D-glucan 4-glucanohydrolase using epoxide-based inhibitors (1992), J. Biol. Chem., 267, 25059-25066.
[Litts 1990] Litts, J.C.; Simmons, C.R.; Karrer, E.E.; Huang, N.; Rodriguez, R.L. The isolation and characterization of a barley 1,3-1,4-beta-glucanase gene (1990), Eur. J. Biochem., 194, 831-838.
[Schimming 1991] Schimming, S.; Schwarz, W.H.; Staudenbauer, W.L. Properties of a thermoactive beta-1,3-1,4-glucanase (lichenase) from Clostridium thermocellum expressed in Escherichia coli (1991), Biochem. Biophys. Res. Commun., 177, 447-452.
[Hahn 1995b] Hahn, M.; Pons, J.; Planas, A.; Querol, E.; Heinemann, U. Crystal structure of Bacillus licheniformis 1,3-1,4-beta-D-glucan 4-glucanohydrolase at 1.8 A resolution (1995), FEBS Lett., 374, 221-224.
[Hahn 1995c] Hahn, M.; Keitel, T.; Heinemann, U. Crystal and molecular structure at 0.16-nm resolution of the hybrid Bacillus endo-1,3-1,4-beta-D-glucan 4-glucanohydrolase H(A16-M) (1995), Eur. J. Biochem., 232, 849-858.
[Planas 2003] Planas, A.; Nieto, J.; Abel, M.; Segade, A. Unusual role of the 2-OH group of oligosaccharide substrates in the mechanism of Bacillus 1,3-1,4-beta-glucanase (2003), Biocatal. Biotransform., 21, 223-231.
[Abel 2001] Abel, M.; Planas, A.; Christensen, U. Presteady-state kinetics of Bacillus 1,3-1,4-beta-glucanase: binding and hydrolysis of a 4-methylumbelliferyl trisaccharide substrate (2001), Biochem. J., 357, 195-202.
[Abel 2003] Abel, M.; Iversen, K.; Planas, A.; Christensen, U. Pre-steady-state kinetics of Bacillus licheniformis 1,3-1,4-beta-glucanase: evidence for a regulatory binding site (2003), Biochem. J., 371, 997-1003.
[Cheng 2002] Cheng, H.L.; Tsai, L.C.; Lin, S.S.; Yuan, H.S.; Yang, N.S.; Lee, S.H.; Shyur, L.F. Mutagenesis of Trp(54) and Trp(203) residues on Fibrobacter succinogenes 1,3-1,4-beta-D-glucanase significantly affects catalytic activities of the enzyme (2002), Biochemistry, 41, 8759-8766.
[Faijes 2003] Faijes, M.; Perez, X.; Perez, O.; Planas, A. Glycosynthase activity of Bacillus licheniformis 1,3-1,4-beta-glucanase mutants: specificity, kinetics, and mechanism (2003), Biochemistry, 42, 13304-13318.
[Kim 2002] Kim, S.A.; Cheng, K.J.; Liu, J.H. A variant of Orpinomyces joyonii 1,3-1,4-beta-glucanase with increased thermal stability obtained by random mutagenesis and screening (2002), Biosci. Biotechnol. Biochem., 66, 171-174.
[Borriss 2003] Borriss, R.; Krah, M.; Brumer, H.3rd.; Kerzhner, M.A.; Ivanen, D.R.; Eneyskaya, E.V.; Elyakova, L.A.; Shishlyannikov, S.M.; Shabalin, K.A.; Neustroev, K.N. Enzymatic synthesis of 4-methylumbelliferyl (1-->3)-beta-D-glucooligosaccharides-new substrates for beta-1,3-1,4-D-glucanase (2003), Carbohydr. Res., 338, 1455-1467.
[Fairweather 2002] Fairweather, J.K.; Faijes, M.; Driguez, H.; Planas, A. Specificity studies of Bacillus 1,3-1,4-beta-glucanases and application to glycosynthase-catalyzed transglycosylation (2002), Chembiochem, 3, 866-873.
[Chen 2001] Chen, J.L.; Tsai, L.C.; Wen, T.N.; Tang, J.B.; Yuan, H.S.; Shyur, L.F. Directed mutagenesis of specific active site residues on Fibrobacter succinogenes 1,3-1,4-beta-D-glucanase significantly affects catalysis and enzyme structural stability (2001), J. Biol. Chem., 276, 17895-17901.
[Roulin 2001] Roulin, S.; Feller, U. Reversible accumulation of (1-3, 1-4)-beta-glucan endohydrolase in wheat leaves under sugar depletion (2001), J. Exp. Bot., 52, 2323-2332.
[Tsai 2003] Tsai, L.C.; Shyur, L.F.; Lee, S.H.; Lin, S.S.; Yuan, H.S. Crystal structure of a natural circularly permuted jellyroll protein: 1,3-1,4-beta-D-glucanase from Fibrobacter succinogenes (2003), J. Mol. Biol., 330, 607-620.
[Walti 2002] Walti, M.; Roulin, S.; Feller, U. Effects of pH, light and temperature on (1-3,1-4)-beta-glucanase stability in wheat leaves (2002), Plant Physiol. Biochem., 40, 363-371.
[Roulin 2002] Roulin, S.; Buchala, A.J.; Fincher, G.B. Induction of (1-3,1-4)-beta-D-glucan hydrolases in leaves of dark-incubated barley seedlings (2002), Planta, 215, 51-59.
[Stewart 2001] Stewart, R.J.; Varghese, J.N.; Garrett, T.P.J.; Hoj, P.B.; Fincher, G.B. Mutant barley (1-3,1-4)-beta-glucan endohydrolases with enhanced thermostability (2001), Protein Eng., 14, 245-253.
[Gaiser 2006] Gaiser, O.J.; Piotukh, K.; Ponnuswamy, M.N.; Planas, A.; Borriss, R.; Heinemann, U. Structural basis for the substrate specificity of a Bacillus 1,3-1,4-beta-glucanase (2006), J. Mol. Biol., 357, 1211-1225.
[Wen 2005] Wen, T.N.; Chen, J.L.; Lee, S.H.; Yang, N.S.; Shyur, L.F. A truncated Fibrobacter succinogenes 1,3-1,4-beta-D-glucanase with improved enzymatic activity and thermotolerance (2005), Biochemistry, 44, 9197-9205.
[Taylor 2005] Taylor, E.J.; Goyal, A.; Guerreiro, C.I.; Prates, J.A.; Money, V.A.; Ferry, N.; Morland, C.; Planas, A.; Macdonald, J.A.; Stick, R.V.; Gilbert, H.J.; Fontes, C.M.; Davies, G.J. How family 26 glycoside hydrolases orchestrate catalysis on different polysaccharides: structure and activity of a Clostridium thermocellum lichenase, CtLic26A (2005), J. Biol. Chem., 280, 32761-32767.
[Biarnes 2006] Biarnes, X.; Nieto, J.; Planas, A.; Rovira, C. Substrate distortion in the Michaelis complex of Bacillus 1,3-1,4-beta-glucanase. Insight from first principles molecular dynamics simulations (2006), J. Biol. Chem., 281, 1432-1441.
[McCarthy 2005] McCarthy, T.C.; Lalor, E.; Hanniffy, O.; Savage, A.V.; Tuohy, M.G. Comparison of wild-type and UV-mutant beta-glucanase-producing strains of Talaromyces emersonii with potential in brewing applications (2005), J. Ind. Microbiol. Biotechnol., 32, 125-134.
[Teng 2006] Teng, D.; Wang, J.H.; Fan, Y.; Yang, Y.L.; Tian, Z.G.; Luo, J.; Yang, G.P.; Zhang, F. Cloning of beta-1,3-1,4-glucanase gene from Bacillus licheniformis EGW039 (CGMCC 0635) and its expression in Escherichia coli BL21 (DE3) (2006), Appl. Microbiol. Biotechnol., 72, 705-712.
[Cho 2006] Cho, K.M.; Hong, S.Y.; Lee, S.M.; Kim, Y.H.; Kahng, G.G.; Kim, H.; Yun, H.D. A cel44C-man26A gene of endophytic Paenibacillus polymyxa GS01 has multi-glycosyl hydrolases in two catalytic domains (2006), Appl. Microbiol. Biotechnol., 73, 618-630.
[Teng 2007] Teng, D.; Fan, Y.; Yang, Y.L.; Tian, Z.G.; Luo, J.; Wang, J.H. Codon optimization of Bacillus licheniformis beta-1,3-1,4-glucanase gene and its expression in Pichia pastoris (2007), Appl. Microbiol. Biotechnol., 74, 1074-1083.
[Anish 2007] Anish, R.; Rao, M. Biochemical characterization of a novel beta-1-3, 1-4 glucan 4-glucanohydrolase from Thermomonospora sp. having a single active site for lichenan and xylan (2007), Biochimie, 89, 1489-1497.
[Celestino 2006] Celestino, K.R.; Cunha, R.B.; Felix, C.R. Characterization of a beta-glucanase produced by Rhizopus microsporus var. microsporus, and its potential for application in the brewing industry (2006), BMC Biochem., 7, 23.
[Fu 2008] Fu, L.L.; Xu, Z.R.; Shuai, J.B.; Hu, C.X.; Dai, W.; Li, W.F. High-level secretion of a chimeric thermostable lichenase from Bacillus subtilis by screening of site-mutated signal peptides with structural alterations (2008), Curr. Microbiol., 56, 287-292.
[Abdul Sattar Khan 2007] Abdul Sattar Khan, M.; Akbar, M.; Kitaoka, M.; Hayashi, K. A unique thermostable lichenase from Thermotoga maritima MSB8 with divergent substrate specificity (2007), Indian J. Biotechnol., 6, 315-320.
[Yoo 2007] Yoo, D.H.; Lee, B.H.; Chang, P.S.; Lee, H.G.; Yoo, S.H. Improved quantitative analysis of oligosaccharides from lichenase-hydrolyzed water-soluble barley beta-glucans by high-performance anion-exchange chromatography (2007), J. Agric. Food Chem., 55, 1656-1662.
[Gianinetti 2007] Gianinetti, A.; Ferrari, B.; Frigeri, P.; Stanca, A.M. In vivo modeling of beta-glucan degradation in contrasting barley (Hordeum vulgare L.) genotypes (2007), J. Agric. Food Chem., 55, 3158-3166.
[Beckmann 2006] Beckmann, L.; Simon, O.; Vahjen, W. Isolation and identification of mixed linked beta-glucan degrading bacteria in the intestine of broiler chickens and partial characterization of respective 1,3-1,4-beta-glucanase activities (2006), J. Basic Microbiol., 46, 175-185.
[Wang 2007] Wang, J.; Ruan, H.; Zhang, H.; Zhang, Q.; Zhang, H.; He, G.; Shen, S. Characterization of a thermostable and acidic-tolerable beta-glucanase from aerobic fungi Trichoderma koningii ZJU-T (2007), J. Food Sci., 72, C452-C456.
[Chen 2006] Chen, H.; Yan, X.; Liu, X.; Wang, M.; Huang, H.; Jia, X.; Wang, J. Purification and characterization of novel bifunctional xylanase, XynIII, isolated from Aspergillus niger A-25 (2006), J. Microbiol. Biotechnol., 16, 1132-1138.
[Gargallo 2006] Gargallo, R.; Cedano, J.; Mozo-Villarias, A.; Querol, E.; Oliva, B. Study of the influence of temperature on the dynamics of the catalytic cleft in 1,3-1,4-beta-glucanase by molecular dynamics simulations (2006), J. Mol. Model., 12, 835-845.
[Chichester 2007] Chichester, J.A.; Musiychuk, K.; de la Rosa, P.; Horsey, A.; Stevenson, N.; Ugulava, N.; Rabindran, S.; Palmer, G.A.; Mett, V.; Yusibov, V. Immunogenicity of a subunit vaccine against Bacillus anthracis (2007), Vaccine, 25, 3111-3114.
[Apiraksakorn 2008] Apiraksakorn, J.; Nitisinprasert, S.; Levin, R.E. Grass degrading beta-1,3-1,4-D-glucanases from Bacillus subtilis GN156: purification and characterization of glucanase J1 and pJ2 possessing extremely acidic pI (2008), Appl. Biochem. Biotechnol., 149, 53-66.
[Fukamizo 2008] Fukamizo, T.; Hayashi, K.; Tamoi, M.; Fujimura, Y.; Kurotaki, H.; Kulminskaya, A.; Kitaoka, M. Enzymatic hydrolysis of 1,3-1,4-beta-glucosyl oligosaccharides by 1,3-1,4-beta-glucanase from Synechocystis PCC6803: a comparison with assays using polymer and chromophoric oligosaccharide substrates (2008), Arch. Biochem. Biophys., 478, 187-194.
[Yang 2008] Yang, S.; Qiaojuan, Y.; Jiang, Z.; Fan, G.; Wang, L. Biochemical characterization of a novel thermostable beta-1,3-1,4-glucanase (lichenase) from Paecilomyces thermophila (2008), J. Agric. Food Chem., 56, 5345-5351.
[Tsai 2008b] Tsai, L.C.; Chen, Y.N.; Shyur, L.F. Structural modeling of glucanase-substrate complexes suggests a conserved tyrosine is involved in carbohydrate recognition in plant 1,3-1,4-beta-D-glucanases (2008), J. Comput. Aided Mol. Des., 22, 915-923.
[Luo 2010] Luo, H.; Yang, J.; Yang, P.; Li, J.; Huang, H.; Shi, P.; Bai, Y.; Wang, Y.; Fan, Y.; Yao, B. Gene cloning and expression of a new acidic family 7 endo-beta-1,3-1,4-glucanase from the acidophilic fungus Bispora sp. MEY-1 (2010), Appl. Microbiol. Biotechnol., 85, 1015-1023.
[Niu 2010] Niu, D.; Zhou, X.X.; Yuan, T.Y.; Lin, Z.W.; Ruan, H.; Li, W.F. Effect of the C-terminal domains and terminal residues of catalytic domain on enzymatic activity and thermostability of lichenase from Clostridium thermocellum (2010), Biotechnol. Lett., 32, 963-967.
[Abdeev 2009] Abdeev, R.M.; Abdeeva, I.A.; Bruskin, S.S.; Musiychuk, K.A.; Goldenkova-Pavlova, I.V.; Piruzian, E.S. Bacterial thermostable beta-glucanases as a tool for plant functional genomics (2009), Gene, 436, 81-89.
[Hong 2009] Hong, M.R.; Kim, Y.S.; Joo, A.R.; Lee, J.K.; Kim, Y.S.; Oh, D.K. Purification and characterization of a thermostable beta-1,3-1,4-glucanase from Laetiporus sulphureus var. miniatus (2009), J. Microbiol. Biotechnol., 19, 818-822.
[Hua 2010] Hua, C.; Yan, Q.; Jiang, Z.; Li, Y.; Katrolia, P. High-level expression of a specific beta-1,3-1,4-glucanase from the thermophilic fungus Paecilomyces thermophila in Pichia pastoris (2010), Appl. Microbiol. Biotechnol., 88, 509-518.
[Jung 2010] Jung, Y.J.; Lee, Y.S.; Park, I.H.; Chandra, M.S.; Kim, K.K.; Choi, Y.L. Molecular cloning, purification and characterization of thermostable beta-1,3-1,4 glucanase from Bacillus subtilis A8-8 (2010), Indian J. Biochem. Biophys., 47, 203-210.
[Chang 2011] Chang, L.; Ding, M.; Bao, L.; Chen, Y.; Zhou, J.; Lu, H. Characterization of a bifunctional xylanase/endoglucanase from yak rumen microorganisms (2011), Appl. Microbiol. Biotechnol., 90, 1933-1942.
[van Lieshout 2012] van Lieshout, J.F.; Perez Gutierrez, O.N.; Vroom, W.; Planas, A.; de Vos, W.M.; van der Oost, J.; Koutsopoulos, S. Thermal stabilization of an endoglucanase by cyclization (2012), Appl. Biochem. Biotechnol., 167, 2039-2053.
[Luo 2014] Luo, Z.; Gao, Q.; Li, X.; Bao, J. Cloning of LicB from Clostridium thermocellum and its efficient secretive expression of thermostable beta-1,3-1,4-glucanase (2014), Appl. Biochem. Biotechnol., 173, 562-570.
[Wang 2014] Wang, J.; Niu, C.; Liu, X.; Chen, X.; Li, Q. Characterization of a new 1,3-1,4-beta-glucanase gene from Bacillus tequilensis CGX5-1 (2014), Appl. Biochem. Biotechnol., 173, 826-837.
[Cheng 2014a] Cheng, Y.S.; Huang, C.H.; Chen, C.C.; Huang, T.Y.; Ko, T.P.; Huang, J.W.; Wu, T.H.; Liu, J.R.; Guo, R.T. Structural and mutagenetic analyses of a 1,3-1,4-beta-glucanase from Paecilomyces thermophila (2014), Biochim. Biophys. Acta, 1844, 366-373.
[Tyurin 2015] Tyurin, A.; Sadovskaya, N.; Nikiforova, K.; Mustafaev, O.; Komakhin, R.; Fadeev, V.; Goldenkova-Pavlova, I. Clostridium thermocellum thermostable lichenase with circular permutations and modifications in the N-terminal region retains its activity and thermostability (2015), Biochim. Biophys. Acta, 1854, 10-19.
[Kiemle 2014] Kiemle, S.; Zhang, X.; Esker, A.; Toriz, G.; Gatenholm, P.; Cosgrove, D. Role of (1,3)(1,4)-beta-glucan in cell walls: interaction with cellulose (2014), Biomacromolecules, 15, 1727-1736.
[Niu 2014] Niu, C.; Zhu, L.; Wang, J.; Li, Q. Simultaneous enhanced catalytic activity and thermostability of a 1,3-1,4-beta-glucanase from Bacillus amyloliqueformis by chemical modification of lysine residues (2014), Biotechnol. Lett., 36, 2453-2460.
[Na 2015] Na, H.B.; Jung, W.K.; Jeong, Y.S.; Kim, H.J.; Kim, S.K.; Kim, J.; Yun, H.D.; Lee, J.K.; Kim, H. Characterization of a GH family 8 beta-1,3-1,4-glucanase with distinctive broad substrate specificity from Paenibacillus sp. X4 (2015), Biotechnol. Lett., 37, 643-655.
[Elgharbi 2013] Elgharbi, F.; Hmida-Sayari, A.; Sahnoun, M.; Kammoun, R.; Jlaeil, L.; Hassairi, H.; Bejar, S. Purification and biochemical characterization of a novel thermostable lichenase from Aspergillus niger US368 (2013), Carbohydr. Polym., 98, 967-975.
[Jia 2012] Jia, H.; Li, Y.; Liu, Y.; Yan, Q.; Yang, S.; Jiang, Z. Engineering a thermostable beta-1,3-1,4-glucanase from Paecilomyces thermophila to improve catalytic efficiency at acidic pH (2012), J. Biotechnol., 159, 50-55.
[Kim 2014] Kim, S.Y.; Oh, D.B.; Kwon, O. Characterization of a lichenase isolated from soil metagenome (2014), J. Microbiol. Biotechnol., 24, 1699-1706.
[Chaari 2012] Chaari, F.; Bhiri, F.; Blibech, M.; Maktouf, S.; Ellouz-Chaabouni, S.; Ellouz-Ghorbel, R. Potential application of two thermostable lichenases from a newly isolated Bacillus licheniformis UEB CF: purification and characterization (2012), Process Biochem., 47, 509-516.
[Chaari 2014] Chaari, F.; Belghith-Fendri, L.; Blibech, M.; Driss, D.; Ellouzi, S.; Sameh, M.; Ellouz-Chaabouni, S. Biochemical characterization of a lichenase from Penicillium occitanis Pol6 and its potential application in the brewing industry (2014), Process Biochem., 49, 1040-1046.
[Liu 2012] Liu, W.; Lin, Y.; Jeng, W.; Chen, J.; Wang, A.; Shyur, L. Engineering of dual-functional hybrid glucanases (2012), Protein Eng. Des. Sel., 25, 771-780.
[Furtado 2013] Furtado, G.; Ribeiro, L.; Lourenzoni, M.; Ward, R. A designed bifunctional laccase/beta-1,3-1,4-glucanase enzyme shows synergistic sugar release from milled sugarcane bagasse (2013), Protein Eng. Des. Sel., 26, 15-23.
[Li 2015] Li, J.; Liu, W.; Luo, L.; Dong, D.; Liu, T.; Zhang, T.; Lu, C.; Liu, D.; Zhang, D.; Wu, H. Expression of Paenibacillus polymyxa β-1,3-1,4-glucanase in Streptomyces lydicus A01 improves its biocontrol effect against Botrytis cinerea (2015), Biol. Control., 90, 141-147.
[Mangan 2016] Mangan, D.; Liadova, A.; Ivory, R.; McCleary, B.V. Novel approaches to the automated assay of beta-glucanase and lichenase activity (2016), Carbohydr. Res., 435, 162-172.
[Lee 2017a] Lee, J.M.; Moon, S.Y.; Kim, Y.R.; Kim, K.W.; Lee, B.J.; Kong, I.S. Improvement of thermostability and halostability of beta-1,3-1,4-glucanase by substituting hydrophobic residue for Lys(48) (2017), Int. J. Biol. Macromol., 94, 594-602.
[Pei 2015] Pei, H.; Guo, X.; Yang, W.; Lv, J.; Chen, Y.; Cao, Y. Directed evolution of a beta-1,3-1,4-glucanase from Bacillus subtilis MA139 for improving thermal stability and other characteristics (2015), J. Basic Microbiol., 55, 869-878.
[Lafond 2016] Lafond, M.; Sulzenbacher, G.; Freyd, T.; Henrissat, B.; Berrin, J.G.; Garron, M.L. The quaternary structure of a glycoside hydrolase dictates specificity toward beta-glucans (2016), J. Biol. Chem., 291, 7183-7194.
[Kim 2015] Kim, D.; Kim, H.; Jeong, Y.; Na, H.; Cha, Y.; Koo, B.; Kim, J.; Yun, H.; Lee, J.; Kim, H. Enhanced saccharification of reed and rice straws by the addition of beta-1,3-1,4-glucanase with broad substrate specificity and calcium ion (2015), J. Korean Soc. Appl. Biol. Chem., 58, 29-33.
[Fernandes 2016] Fernandes, V.; Costa, M.; Ribeiro, T.; Serrano, L.; Cardoso, V.; Santos, H.; Lordelo, M.; Ferreira, L.; Fontes, C. 1,3-1,4-beta-Glucanases and not 1,4-beta-glucanases improve the nutritive value of barley-based diets for broilers (2016), Anim. Feed Sci. Technol., 211, 153-163 .
[Baek 2017] Baek, S.C.; Ho, T.H.; Lee, H.W.; Jung, W.K.; Gang, H.S.; Kang, L.W.; Kim, H. Improvement of enzyme activity of beta-1,3-1,4-glucanase from Paenibacillus sp. X4 by error-prone PCR and structural insights of mutated residues (2017), Appl. Microbiol. Biotechnol., 101, 4073-4083 .
[Gao 2016] Gao, Z. Purification and characterization of a novel lichenase from Bacillus licheniformis GZ-2 (2016), Biotechnol. Appl. Biochem., 63, 249-256 .
[Niu 2017] Niu, C.; Zhu, L.; Hill, A.; Alex Speers, R.; Li, Q. Construction of a highly thermostable 1,3-1,4-beta-glucanase by combinational mutagenesis and its potential application in the brewing industry (2017), Biotechnol. Lett., 39, 113-122 .
[Zhang 2017] Zhang, B.; Liu, Y.; Yang, H.; Yan, Q.; Yang, S.; Jiang, Z.Q.; Li, S. Biochemical properties and application of a novel beta-1,3-1,4-glucanase from Paenibacillus barengoltzii (2017), Food Chem., 234, 68-75 .
[Niu 2018] Niu, C.; Liu, C.; Li, Y.; Zheng, F.; Wang, J.; Li, Q. Production of a thermostable 1,3-1,4-beta-glucanase mutant in Bacillus subtilis WB600 at a high fermentation capacity and its potential application in the brewing industry (2018), Int. J. Biol. Macromol., 107, 28-34 .
[Elgharbi 2017] Elgharbi, F.; Ben Hlima, H.; Ameri, R.; Bejar, S.; Hmida-Sayari, A. A trimeric and thermostable lichenase from B. pumilus US570 strain Biochemical and molecular characterization (2017), Int. J. Biol. Macromol., 95, 273-280 .
[Niu 2016a] Niu, Q.; Zhang, G.; Zhang, L.; Ma, Y.; Shi, Q.; Fu, W. Purification and characterization of a thermophilic 1,3-1,4-beta-glucanase from Bacillus methylotrophicus S2 isolated from booklice (2016), J. Biosci. Bioeng., 121, 503-508 .
[Niu 2016b] Niu, C.; Zhu, L.; Xu, X.; Li, Q. Rational design of disulfide bonds increases thermostability of a mesophilic 1,3-1,4-beta-glucanase from Bacillus terquilensis (2016), PLoS ONE, 11, e0154036 .
[Goldenkova-Pavlova 2018] Goldenkova-Pavlova, I.V.; Tyurin, A.A.; Mustafaev, O.N. The features that distinguish lichenases from other polysaccharide-hydrolyzing enzymes and the relevance of lichenases for biotechnological applications (2018), Appl. Microbiol. Biotechnol., 102, 3951-3965 .
[Yan 2018] Yan, Q.; Yang, H.; Jiang, Z.; Liu, E.; Yang, S. A novel thermostable beta-1,3-1,4-glucanase from Thermoascus aurantiacus and its application in oligosaccharide production from oat bran (2018), Carbohydr. Res., 469, 31-37 .
[Ali 2019] Ali, B.; Yi, Z.; Fang, Y.; Chen, L.; He, K.; Liu, D.; Luo, H.; Zhao, D.; Zheng, J.; He, H.; Jin, Y.; Zhao, H. Characterization of a fungal thermostable endoglucanase from Chinese Nong-flavor daqu by metatranscriptomic method (2019), Int. J. Biol. Macromol., 121, 183-190 .
[Chaari 2019] Chaari, F.; Chaabouni, S.E. Fungal beta-1,3-1,4-glucanases production, proprieties and biotechnological applications (2019), J. Sci. Food. Agric., 99, 2657-2664 .
[Bernardi 2018] Bernardi, A.V.; de Gouvea, P.F.; Gerolamo, L.E.; Yonamine, D.K.; de Lourdes de Lima Balico, L.; Uyemura, S.A.; Dinamarco, T.M. Functional characterization of GH7 endo-1,4-beta-glucanase from Aspergillus fumigatus and its potential industrial application (2018), Protein Expr. Purif., 150, 1-11 .
[Schroeder 2018] Schroeder, C.; Burkhardt, C.; Busch, P.; Schirrmacher, G.; Claren, J.; Antranikian, G. Characterization of a theme C glycoside hydrolase family 9 endo-beta-glucanase from a biogas reactor metagenome (2018), Protein J., 37, 454-460 .
[Yuan 2020] Yuan, Y.; Zhang, X.; Zhang, H.; Wang, W.; Zhao, X.; Gao, J.; Zhou, Y. Degradative GH5 beta-1,3-1,4-glucanase PpBglu5A for glucan in Paenibacillus polymyxa KF-1 (2020), Process Biochem., 98, 183-192.